Hamey2017 - Blood stem cell regulatory network (LMPP network) (SBML model, repository sybila/biodivine-boolean-models)

Hamey2017 - Blood stem cell regulatory network (LMPP network)
This model is described in the article:
Reconstructing blood stem cell regulatory network models from single-cell molecular profiles
Fiona K. Hamey, Sonia Nestorowa, Sarah J. Kinston, David G. Kent, Nicola K. Wilson, and Berthold Göttgens
Proceedings of the National Academy of Sciences of the United States of America
Abstract:
Adult blood contains a mixture of mature cell types, each with specialized functions. Single hematopoietic stem cells (HSCs) have been functionally shown to generate all mature cell types for the lifetime of the organism. Differentiation of HSCs toward alternative lineages must be balanced at the population level by the fate decisions made by individual cells. Transcription factors play a key role in regulating these decisions and operate within organized regulatory programs that can be modeled as transcriptional regulatory networks. As dysregulation of single HSC fate decisions is linked to fatal malignancies such as leukemia, it is important to understand how these decisions are controlled on a cell-by-cell basis. Here we developed and applied a network inference method, exploiting the ability to infer dynamic information from single-cell snapshot expression data based on expression profiles of 48 genes in 2,167 blood stem and progenitor cells. This approach allowed us to infer transcriptional regulatory network models that recapitulated differentiation of HSCs into progenitor cell types, focusing on trajectories toward megakaryocyte–erythrocyte progenitors and lymphoid-primed multipotent progenitors. By comparing these two models, we identified and subsequently experimentally validated a difference in the regulation of nuclear factor, erythroid 2 (Nfe2) and core-binding factor, runt domain, alpha subunit 2, translocated to, 3 homolog (Cbfa2t3h) by the transcription factor Gata2. Our approach confirms known aspects of hematopoiesis, provides hypotheses about regulation of HSC differentiation, and is widely applicable to other hierarchical biological systems to uncover regulatory relationships.


Species
- Bptf: levels 0-1
- Cbfa2t3h: levels 0-1
- Erg: levels 0-1
- Ets1: levels 0-1
- Ets2: levels 0-1
- Etv6: levels 0-1
- Fli1: levels 0-1
- Gata1: levels 0-1
- Gata2: levels 0-1
- Gata3: levels 0-1
- Gfi1b: levels 0-1
- Hoxa5: levels 0-1
- Hoxa9: levels 0-1
- Hoxb4: levels 0-1
- Ikzf1: levels 0-1
- Ldb1: levels 0-1
- Lmo2: levels 0-1
- Lyl1: levels 0-1
- Meis1: levels 0-1
- Myb: levels 0-1
- Nfe2: levels 0-1
- Nkx2pt3: levels 0-1
- Notch: levels 0-1
- Pbx1: levels 0-1
- Prdm16: levels 0-1
- Runx1: levels 0-1
- Smarcc1: levels 0-1
- Tal1: levels 0-1
- Tcf7: levels 0-1

Logical rules
- Bptf: level 1 if Ikzf1 = 1 or Nfe2 = 1 or Lmo2 = 1 or Erg = 1 or Myb = 1 or Smarcc1 = 1; otherwise 0
   inputs: Erg (regulates), Ikzf1 (regulates), Lmo2 (regulates), Myb (regulates), Nfe2 (regulates), Smarcc1 (regulates)
- Cbfa2t3h: level 1 if Fli1 = 1 or Nfe2 = 1 or Meis1 = 1 or Ikzf1 = 1; otherwise 0
   inputs: Fli1 (regulates), Ikzf1 (regulates), Meis1 (regulates), Nfe2 (regulates)
- Erg: level 1 if Bptf = 1 or Meis1 = 1 or Fli1 = 1; otherwise 0
   inputs: Bptf (regulates), Fli1 (regulates), Meis1 (regulates)
- Ets1: level 1 if Ets1 = 1 and Notch = 1; otherwise 0
   inputs: Ets1 (regulates), Notch (regulates)
- Etv6: level 1 if Fli1 = 1 or Meis1 = 1; otherwise 0
   inputs: Fli1 (regulates), Meis1 (regulates)
- Fli1: level 1 if Meis1 = 1 or Nfe2 = 1 or Runx1 = 1 or Erg = 1 or Cbfa2t3h = 1 or Smarcc1 = 1 or Etv6 = 1; otherwise 0
   inputs: Cbfa2t3h (regulates), Erg (regulates), Etv6 (regulates), Meis1 (regulates), Nfe2 (regulates), Runx1 (regulates), Smarcc1 (regulates)
- Gata1: level 1 if Smarcc1 = 1 and Fli1 = 0 or Tcf7 = 1 and Fli1 = 0 or Gfi1b = 1 and Fli1 = 0 or Gfi1b = 1 and Lyl1 = 0 or Tcf7 = 1 and Nkx2pt3 = 0 or Tcf7 = 1 and Lyl1 = 0 or Tcf7 = 1 and Hoxa9 = 1 or Gata2 = 1 and Fli1 = 0 or Myb = 1 and Fli1 = 0 or Tal1 = 1 and Fli1 = 0 or Hoxa5 = 1 and Fli1 = 0 or Cbfa2t3h = 1 and Fli1 = 0 or Gata2 = 1 and Lyl1 = 0 or Gfi1b = 1 and Tcf7 = 1 or Hoxa5 = 1 and Hoxa9 = 0 and Nkx2pt3 = 0 or Gfi1b = 1 and Hoxa9 = 0 and Nkx2pt3 = 0 or Hoxa5 = 1 and Erg = 0 and Nkx2pt3 = 0 or Myb = 1 and Erg = 0 and Hoxa9 = 0 or Smarcc1 = 1 and Hoxa9 = 0 and Lyl1 = 0 or Hoxa5 = 1 and Erg = 0 and Hoxa9 = 0 or Cbfa2t3h = 1 and Erg = 0 and Hoxa9 = 0 or Tal1 = 1 and Erg = 0 and Hoxa9 = 0 or Hoxa5 = 1 and Myb = 1 and Hoxa9 = 0 or Gata2 = 1 and Erg = 0 and Hoxa9 = 0 or Smarcc1 = 1 and Erg = 0 and Lyl1 = 0 or Hoxa5 = 1 and Lyl1 = 0 and Nkx2pt3 = 0 or Myb = 1 and Lyl1 = 0 and Nkx2pt3 = 0 or Smarcc1 = 1 and Lyl1 = 0 and Nkx2pt3 = 0 or Hoxa5 = 1 and Erg = 0 and Lyl1 = 0 or Myb = 1 and Erg = 0 and Lyl1 = 0 or Tal1 = 1 and Lyl1 = 0 and Nkx2pt3 = 0 or Cbfa2t3h = 1 and Lyl1 = 0 and Nkx2pt3 = 0 or Cbfa2t3h = 1 and Erg = 0 and Lyl1 = 0 or Hoxa5 = 1 and Hoxa9 = 0 and Lyl1 = 0 or Smarcc1 = 1 and Hoxa9 = 0 and Erg = 0 or Gfi1b = 1 and Hoxa5 = 1 and Erg = 0 or Tal1 = 1 and Erg = 0 and Lyl1 = 0 or Cbfa2t3h = 1 and Hoxa9 = 0 and Lyl1 = 0 or Tal1 = 1 and Hoxa9 = 0 and Lyl1 = 0; otherwise 0
   inputs: Cbfa2t3h (regulates), Erg (regulates), Fli1 (regulates), Gata2 (regulates), Gfi1b (regulates), Hoxa5 (regulates), Hoxa9 (regulates), Lyl1 (regulates), Myb (regulates), Nkx2pt3 (regulates), Smarcc1 (regulates), Tal1 (regulates), Tcf7 (regulates)
- Gata3: level 1 if Tal1 = 1 and Gata3 = 1; otherwise 0
   inputs: Gata3 (regulates), Tal1 (regulates)
- Gfi1b: level 1 if Gata2 = 1 and Gfi1b = 1 and Notch = 0; otherwise 0
   inputs: Gata2 (regulates), Gfi1b (regulates), Notch (regulates)
- Hoxa5: level 1 if Prdm16 = 1 and Tcf7 = 1; otherwise 0
   inputs: Prdm16 (regulates), Tcf7 (regulates)
- Hoxa9: level 1 if Meis1 = 1 or Ikzf1 = 1 or Nkx2pt3 = 1 or Ets1 = 1 or Lyl1 = 1 or Hoxa5 = 1; otherwise 0
   inputs: Ets1 (regulates), Hoxa5 (regulates), Ikzf1 (regulates), Lyl1 (regulates), Meis1 (regulates), Nkx2pt3 (regulates)
- Hoxb4: level 1 if Tcf7 = 1; otherwise 0
   inputs: Tcf7 (regulates)
- Ikzf1: level 1 if Bptf = 1 or Hoxa9 = 1 or Smarcc1 = 1 or Myb = 1 or Cbfa2t3h = 1; otherwise 0
   inputs: Bptf (regulates), Cbfa2t3h (regulates), Hoxa9 (regulates), Myb (regulates), Smarcc1 (regulates)
- Ldb1: level 1 if Ikzf1 = 1 or Lmo2 = 1 or Myb = 1 or Smarcc1 = 1; otherwise 0
   inputs: Ikzf1 (regulates), Lmo2 (regulates), Myb (regulates), Smarcc1 (regulates)
- Lmo2: level 1 if Bptf = 1 or Meis1 = 1 or Nfe2 = 1 or Lyl1 = 1 or Notch = 1 or Ldb1 = 1 or Tal1 = 1 or Nkx2pt3 = 1; otherwise 0
   inputs: Bptf (regulates), Ldb1 (regulates), Lyl1 (regulates), Meis1 (regulates), Nfe2 (regulates), Nkx2pt3 (regulates), Notch (regulates), Tal1 (regulates)
- Lyl1: level 1 if Nfe2 = 1 or Lmo2 = 1 or Erg = 1 or Smarcc1 = 1 or Hoxa9 = 1 or Myb = 1; otherwise 0
   inputs: Erg (regulates), Hoxa9 (regulates), Lmo2 (regulates), Myb (regulates), Nfe2 (regulates), Smarcc1 (regulates)
- Meis1: level 1 if Lmo2 = 1 or Nfe2 = 1 or Fli1 = 1 or Nkx2pt3 = 1 or Runx1 = 1 or Erg = 1 or Hoxa9 = 1 or Cbfa2t3h = 1 or Etv6 = 1; otherwise 0
   inputs: Cbfa2t3h (regulates), Erg (regulates), Etv6 (regulates), Fli1 (regulates), Hoxa9 (regulates), Lmo2 (regulates), Nfe2 (regulates), Nkx2pt3 (regulates), Runx1 (regulates)
- Myb: level 1 if Myb = 1 and Gata3 = 0 or Myb = 1 and Prdm16 = 0 or Ldb1 = 1 and Gata3 = 0 or Ldb1 = 1 and Prdm16 = 0; otherwise 0
   inputs: Gata3 (regulates), Ldb1 (regulates), Myb (regulates), Prdm16 (regulates)
- Nfe2: level 1 if Bptf = 1 or Fli1 = 1 or Lmo2 = 1 or Meis1 = 1 or Cbfa2t3h = 1 or Lyl1 = 1 or Myb = 1; otherwise 0
   inputs: Bptf (regulates), Cbfa2t3h (regulates), Fli1 (regulates), Lmo2 (regulates), Lyl1 (regulates), Meis1 (regulates), Myb (regulates)
- Nkx2pt3: level 1 if Lmo2 = 1 or Meis1 = 1 or Hoxa9 = 1 or Lyl1 = 1; otherwise 0
   inputs: Hoxa9 (regulates), Lmo2 (regulates), Lyl1 (regulates), Meis1 (regulates)
- Notch: level 1 if Lmo2 = 1 and Gata2 = 0 or Lmo2 = 1 and Gfi1b = 0; otherwise 0
   inputs: Gata2 (regulates), Gfi1b (regulates), Lmo2 (regulates)
- Pbx1: level 1 if Gata2 = 1 or Runx1 = 1; otherwise 0
   inputs: Gata2 (regulates), Runx1 (regulates)
- Prdm16: level 1 if Hoxa5 = 1 and Myb = 0; otherwise 0
   inputs: Hoxa5 (regulates), Myb (regulates)
- Runx1: level 1 if Fli1 = 1 or Meis1 = 1; otherwise 0
   inputs: Fli1 (regulates), Meis1 (regulates)
- Smarcc1: level 1 if Ikzf1 = 1 or Fli1 = 1 or Bptf = 1 or Lyl1 = 1 or Etv6 = 1 or Ldb1 = 1 or Myb = 1 or Ets2 = 1; otherwise 0
   inputs: Bptf (regulates), Ets2 (regulates), Etv6 (regulates), Fli1 (regulates), Ikzf1 (regulates), Ldb1 (regulates), Lyl1 (regulates), Myb (regulates)
- Tal1: level 1 if Gata2 = 1 or Tal1 = 1; otherwise 0
   inputs: Gata2 (regulates), Tal1 (regulates)
- Tcf7: level 1 if Hoxb4 = 1 and Ikzf1 = 0 or Hoxa5 = 1 and Ikzf1 = 0 or Gata1 = 1 and Ikzf1 = 0 or Notch = 1 and Ikzf1 = 0 or Nkx2pt3 = 1 and Ikzf1 = 0 or Ets1 = 1 and Ikzf1 = 0 or Runx1 = 1 and Ikzf1 = 0 or Gata3 = 1 and Ikzf1 = 0; otherwise 0
   inputs: Ets1 (regulates), Gata1 (regulates), Gata3 (regulates), Hoxa5 (regulates), Hoxb4 (regulates), Ikzf1 (regulates), Nkx2pt3 (regulates), Notch (regulates), Runx1 (regulates)